Nevadensin
KEGG compound C10111

[Properties]
- Formula: C18H16O7
- Exact mass: 344.0896
- Mol weight: 344.31

[Classification]
- Lipids > PK  Polyketides > PK12 Flavonoids > PK1211 Flavones and Flavonols
- Phytochemical compounds > Flavonoids > Flavonoids > Flavones

[Cross-references]
- CAS: 10176-66-6
- PubChem: 12297
- LIPIDMAPS: LMPK12111442
- KNApSAcK: C00001075
- NIKKAJI: J94.491B
